ganglioside GT1a (cpd41668) in ModelSEED biochemistry

formula C63H98N5O47R2, charge -3; SMILES *C(=O)N[C@@H](CO[C@@H]1O[C@H](CO)[C@@H](O[C@@H]2O[C@H](CO)[C@H](O[C@@H]3O[C@H](CO)[C@H](O)[C@H](O[C@@H]4O[C@H](CO)[C@H](O)[C@H](O[C@]5(C(=O)[O-])C[C@H](O)[C@@H](NC(C)=O)[C@H]([C@H](O)[C@@H](CO)O[C@]6(C(=O)[O-])C[C@H](O)[C@@H](NC(C)=O)[C@H]([C@H](O)[C@H](O)CO)O6)O5)[C@H]4O)[C@H]3NC(C)=O)[C@H](O[C@]3(C(=O)[O-])C[C@H](O)[C@@H](NC(C)=O)[C@H]([C@H](O)[C@H](O)CO)O3)[C@H]2O)[C@H](O)[C@H]1O)[C@@H](*)O

Synonyms: alpha-Neup5Ac-(2->8)-alpha-Neup5Ac-(2->3)-beta-D-Galp-(1->3)-beta-D-GalpNAc-(1->4)-[alpha-Neup5Ac-(2->3)]-beta-D-Galp-(1->4)-beta-D-Glcp-(1<->1')-Cer(3-)

ChEBI 90501

Formed in:
- CMP-N-acetylneuraminate + ganglioside GD1a <=> CMP + H+ + ganglioside GT1a (rxn52715)
Consumed in:
- H2O + ganglioside GT1a <=> Neu5Ac + ganglioside GD1a (rxn52630)